terephthalate degradation (MetaCyc pathway; reactions matched in BKMS-react)

1. (3S,4R)-3,4-dihydroxycyclohexa-1,5-diene-1,4-dicarboxylate + NAD+ = 3,4-dihydroxybenzoate + CO2 + NADH + H+
   enzyme: (3S,4R)-3,4-dihydroxycyclohexa-1,5-diene-1,4-dicarboxylate dehydrogenase (EC 1.3.1.53)
   note: natural substrates
   ids: KEGG R01633; MetaCyc 1.3.1.53-RXN; BRENDA BR1201
2. terephthalate + NADH + H+ + O2 = (1R,6S)-dihydroxycyclohexa-2,4-diene-1,4-dicarboxylate + NAD+
   enzyme: terephthalate 1,2-dioxygenase (EC 1.14.12.15)
   note: natural substrates
   ids: KEGG R05148; MetaCyc 1.14.12.15-RXN; BRENDA BR594,BS2759
Gene names in square brackets are Swiss-Prot proteins with that EC number.